Effects of pH on kinetic parameters of the Na-HCO3 cotransporter in renal proximal tubule (CellML model, repository Biosimulant/models)

Publication: PMID 10354432

This CellML model..........................................
ABSTRACT: The effects of pH on cotransporter kinetics were studied in renal proximal tubule cells. Cells were grown to confluence on permeable support, mounted in an Ussing-type chamber, and permeabilized apically to small monovalent ions with amphotericin B. The steady-state, dinitrostilbene-disulfonate-sensitive current (DeltaI) was Na+ and HCO3- dependent and therefore was taken as flux through the cotransporter. When the pH of the perfusing solution was changed between 6.0 and 8.0, the conductance attributable to the cotransporter showed a maximum between pH 7.25 and pH 7.50. A similar profile was observed in the presence of a pH gradient when the pH of the apical solutions was varied between 7.0 and 8.0 (basal pH lower by 1), but not when the pH of the basal solution was varied between 7.0 and 8.0 (apical pH lower by 1 unit). To delineate the kinetic basis for these observations, DeltaI-voltage curves were obtained as a function of Na+ and HCO3- concentrations and analyzed on the basis of a kinetic cotransporter model. Increases in pH from 7.0 to 8.0 decreased the binding constants for the intracellular and extracellular substrates by a factor of 2. Furthermore, the electrical parameters that describe the interaction strength between the electric field and substrate binding or charge on the unloaded transporter increased by four- to fivefold. These data can be explained by a channel-like structure of the cotransporter, whose configuration is modified by intracellular pH such that, with increasing pH, binding of substrate to the carrier is sterically hindered but electrically facilitated.
The original paper reference is cited below:
Effects of pH on kinetic parameters of the Na-HCO3 cotransporter in renal proximal tubule, E. Gross and U. Hopfer, 1999, Biophysical Journal, 76, 3066-3075. PubMed ID: 10354432

Component parameters
  values: f0_1 = 0.065 per mM per second, b0_1 = 1.4 per second, f0_2 = 0.019 per mM3 per second, b0_2 = 45000 per second, f0_3 = 7000 per second, b0_3 = 2500 per second, f0_4 = 1700 per second, b0_4 = 0.0013 per mM3 per second, f0_5 = 1.3 per second, b0_5 = 0.061 per mM per second, f0_6 = 0.5 per second, delta_z = 1.3, alpha_p = 0.04, alpha_pp = 0.04, beta_p = 0.1, beta_pp = 0.1, C_T = 0.2 pmol per cm2, n = 1, m = 3, F = 96.4853 C per mmol, R = 8.314 J per K per mol, T = 310 kelvin
  b0_6 = f0_1 * f0_2 * f0_3 * f0_4 * f0_5 * f0_6 / (b0_1 * b0_2 * b0_3 * b0_4 * b0_5)
  u = F * V / (R * T)
  delta_m = 1 - beta_p - beta_pp
  delta_n = 1 - alpha_p - alpha_pp
Component ion_concentrations
  values: V = -60 mV, Na_i = 10 mM, Na_o = 10 mM, HCO3_i = 18 mM, HCO3_o = 18 mM
Component rate_constants
  f_1 = f0_1 * Na_i^n * exp(n * alpha_p * u / 2)
  b_1 = b0_1 * exp((-n) * alpha_p * u / 2)
  f_2 = f0_2 * HCO3_i^m * exp((-m) * beta_p * u / 2)
  b_2 = b0_2 * exp(m * beta_p * u / 2)
  f_3 = f0_3 * exp((delta_z + n * delta_n - m * delta_m) * u / 2)
  b_3 = b0_3 * exp((-(delta_z + n * delta_n - m * delta_m)) * u / 2)
  f_4 = f0_4 * exp((-m) * beta_pp * u / 2)
  b_4 = b0_4 * HCO3_o^m * exp(m * beta_pp * u / 2)
  f_5 = f0_5 * exp(n * alpha_pp * u / 2)
  b_5 = b0_5 * Na_o^n * exp((-n) * alpha_pp * u / 2)
  f_6 = f0_6 * exp((-delta_z) * u / 2)
  b_6 = b0_6 * exp(delta_z * u / 2)
Component kinetic_equations
  values: C_1 = 1.02165 pmol per cm2, C_2 = 0.089633 pmol per cm2, C_3 = 0.0004173 pmol per cm2, C_4 = 0.001504 pmol per cm2, C_5 = 0.568578 pmol per cm2, C_6_temp = 0.318217 pmol per cm2
  d(C_1)/dtime = b_1 * C_2 + f_6 * C_6 - (f_1 + b_6) * C_1
  d(C_2)/dtime = f_1 * C_1 + b_2 * C_3 - (b_1 + f_2) * C_2
  d(C_3)/dtime = f_2 * C_2 + b_3 * C_4 - (b_2 + f_3) * C_3
  d(C_4)/dtime = f_3 * C_3 + b_4 * C_5 - (b_3 + f_4) * C_4
  d(C_5)/dtime = f_4 * C_4 + b_5 * C_6 - (b_4 + f_5) * C_5
  d(C_6_temp)/dtime = f_5 * C_5 + b_6 * C_1 - (b_5 + f_6) * C_6
  C_6 = C_T - (C_1 + C_2 + C_3 + C_4 + C_5)
Component king_altman_states
  C1_sum = f_2 * f_3 * f_4 * f_5 * f_6 + b_1 * f_3 * f_4 * f_5 * f_6 + b_1 * b_2 * f_4 * f_5 * f_6 + b_1 * b_2 * b_3 * f_5 * f_6 + b_1 * b_2 * b_3 * b_4 * f_6 + b_1 * b_2 * b_3 * b_4 * b_5
  C2_sum = f_1 * f_3 * f_4 * f_5 * f_6 + b_2 * f_1 * f_4 * f_5 * f_6 + b_2 * b_3 * f_1 * f_5 * f_6 + b_2 * b_3 * b_4 * f_1 * f_6 + b_2 * b_3 * b_4 * b_5 * f_1 + b_2 * b_3 * b_4 * b_5 * b_6
  C3_sum = f_1 * f_2 * f_4 * f_5 * f_6 + b_3 * f_1 * f_2 * f_5 * f_6 + b_3 * b_4 * f_1 * f_2 * f_6 + b_3 * b_4 * b_5 * f_1 * f_2 + b_3 * b_4 * b_5 * b_6 * f_2 + b_1 * b_3 * b_4 * b_5 * b_6
  C4_sum = f_1 * f_2 * f_3 * f_5 * f_6 + b_4 * f_1 * f_2 * f_3 * f_6 + b_4 * b_5 * f_1 * f_2 * f_3 + b_4 * b_5 * b_6 * f_2 * f_3 + b_1 * b_4 * b_5 * b_6 * f_3 + b_1 * b_2 * b_4 * b_5 * b_6
  C5_sum = f_1 * f_2 * f_3 * f_4 * f_6 + b_5 * f_1 * f_2 * f_3 * f_4 + b_5 * b_6 * f_2 * f_3 * f_4 + b_1 * b_5 * b_6 * f_3 * f_4 + b_1 * b_2 * b_5 * b_6 * f_4 + b_1 * b_2 * b_3 * b_5 * b_6
  C6_sum = f_1 * f_2 * f_3 * f_4 * f_5 + b_6 * f_2 * f_3 * f_4 * f_5 + b_1 * b_6 * f_3 * f_4 * f_5 + b_1 * b_2 * b_6 * f_4 * f_5 + b_1 * b_2 * b_3 * b_6 * f_5 + b_1 * b_2 * b_3 * b_4 * b_6
  C_sum = C1_sum + C2_sum + C3_sum + C4_sum + C5_sum + C6_sum
  C1 = C_T * C1_sum / C_sum
  C2 = C_T * C2_sum / C_sum
  C3 = C_T * C3_sum / C_sum
  C4 = C_T * C4_sum / C_sum
  C5 = C_T * C5_sum / C_sum
  C6 = C_T * C6_sum / C_sum
Component NBC_current
  I_NBC = (-F) * (delta_z * (b_6 * C_1 - f_6 * C_6) + (delta_z + n - m) * (f_3 * C_3 - b_3 * C_4))
  I_NBC_micro = 0.001 * (-F) * (delta_z * (b_6 * C_1 - f_6 * C_6) + (delta_z + n - m) * (f_3 * C_3 - b_3 * C_4))
  I_NBC_SS = (-F) * (delta_z * (b_6 * C1 - f_6 * C6) + (delta_z + n - m) * (f_3 * C3 - b_3 * C4))